Reaction: L-lysine:[L-lysyl-carrier protein] ligase (AMP-forming)
KEGG reaction R13534

Equation
ATP + L-Lysine + [L-Lysyl-carrier protein] <=> AMP + Diphosphate + L-Lysyl-[L-lysyl-carrier protein]

Compounds
* ATP (C00002, C10H16N5O13P3)
* Diphosphate (C00013, H4P2O7)
* AMP (C00020, C10H14N5O7P)
* L-Lysine (C00047, C6H14N2O2)
* L-Lysyl-[L-lysyl-carrier protein] (C23045)
* [L-Lysyl-carrier protein] (C23047)

Enzymes
* L-lysine---[L-lysyl-carrier protein] ligase (EC 6.2.1.77)

Comment
* two-step reaction (see R13535+R13536)
